Regulatory role of short-chain fatty acids in inflammatory bowel disease
Regulatory role of short-chain fatty acids in inflammatory bowel disease. Zhilin Zhang, et al. Cell Commun Signal. 2022;20:64. PMC9097439, F2

Short-chain fatty acids (SCFAs) inhibit the progression of inflammatory bowel disease (IBD) by regulating innate immune sensors Toll-like receptors (TLRs) and nucleotide-binding and oligomerization domain-like receptor family pyrin domain-containing 3 (NLRP3) inflam-masomes and play a role in inhibiting the progression of IBD. SCFAs not only inhibit TLR sig-naling but also inhibit TLR4 expression by suppressing the histone acetylation pathway. SCFAs also prevent the progression of IBD by regulating the assembly and attenuation of NLRP3 in-flammasomes. The Figures in this review were created with BioRender.com

Candidate Homo sapiens genes, from OCR of the figure and alias matching: TLR2, TLR4, MYD88, IRAK1, IRAK4, TRAF6, NLRP3
Candidate Mus musculus genes, from OCR of the figure and alias matching: Tlr2, Tlr4, Myd88, Irak1, Irak4, Traf6, oh, Nlrp3
